Organism: Homo sapiens
EC: 4.6.1.2
Location: Cytoplasm
General function: Involved in phosphorus-oxygen lyase activity
Domains: Guanylate_cyc (PF00211), HNOB (PF07700), HNOBA (PF07701)

## Reactions
reaction R00434 (experimental data)

## Associated metabolites
Guanosine triphosphate; Heme; Magnesium; Manganese; Pyrophosphate; Cyclic GMP; Phosphate

## Pathways
Adenine phosphoribosyltransferase deficiency (APRT) (SMP00535); Adenosine Deaminase Deficiency (SMP00144); Adenylosuccinate Lyase Deficiency (SMP00167); AICA-Ribosiduria (SMP00168); Azathioprine Action Pathway (SMP00427); Circadian entrainment (map04713); Gap junction (map04540); Gout or Kelley-Seegmiller Syndrome (SMP00365); Lesch-Nyhan Syndrome (LNS) (SMP00364); Long-term depression (map04730); Mercaptopurine Action Pathway (SMP00428); Mitochondrial DNA depletion syndrome (SMP00536); Molybdenum Cofactor Deficiency (SMP00203); Myoadenylate deaminase deficiency (SMP00537); Purine metabolism (map00230); Purine metabolism (map00230); Purine Nucleoside Phosphorylase Deficiency (SMP00210); Salivary secretion (map04970); Thioguanine Action Pathway (SMP00430); Vascular smooth muscle contraction (map04270); Xanthine Dehydrogenase Deficiency (Xanthinuria) (SMP00220); Xanthinuria type I (SMP00512); Xanthinuria type II (SMP00513)

## Gene Ontology
Biological process: blood coagulation; blood circulation; nitric oxide mediated signal transduction
Cellular component: guanylate cyclase complex, soluble; intracellular membrane-bounded organelle
Function: guanylate cyclase activity; ion binding; phosphorus-oxygen lyase activity; cyclase activity; cation binding; lyase activity; iron ion binding; heme binding; transition metal ion binding; catalytic activity; binding; metal ion binding
Molecular function: heme binding; GTP binding; guanylate cyclase activity; metal ion binding; receptor activity
Process: nitrogen compound metabolic process; nucleobase, nucleoside, nucleotide and nucleic acid metabolic process; intracellular signaling pathway; cellular nitrogen compound metabolic process; signaling; metabolic process; signaling pathway; cyclic nucleotide biosynthetic process; nucleoside monophosphate metabolic process; nucleobase, nucleoside and nucleotide metabolic process; nucleoside phosphate metabolic process; nucleotide metabolic process; cgmp biosynthetic process; purine nucleotide biosynthetic process; purine nucleotide metabolic process; nucleoside monophosphate biosynthetic process

## References
PMID 15489334, PMID 1352257, PMID 1680753

Protein: Guanylate cyclase soluble subunit beta-1 (gene GUCY1B3, UniProt Q02153, HMDBP01064, locus 4q31.3-q33); also called GCS-beta-1, GCS-beta-3, Guanylate cyclase soluble subunit beta-3, Soluble guanylate cyclase small subunit